Colforsin
Squalus acanthias, Comparative Toxicogenomics Database, MeSH D005576

Interactions in context:
- [Colforsin co-treated with 1-Methyl-3-isobutylxanthine] promotes the reaction [CFTR protein results in increased transport of Chlorides] (PMID 16236827)
- Mercuric Chloride inhibits the reaction [[Colforsin co-treated with 1-Methyl-3-isobutylxanthine] promotes the reaction [CFTR protein results in increased transport of Chlorides]] (PMID 16236827)
